(7R)-7-(5-Carboxy-5-oxopentanoyl)aminocephalosporinate
KEGG compound C04712

## Properties
- Formula: C16H18N2O9S
- Exact mass: 414.0733
- Mol weight: 414.39

## Reactions
- Cephalosporin C + 2-Oxoglutarate <=> (7R)-7-(5-Carboxy-5-oxopentanoyl)aminocephalosporinate + D-Glutamate (R03063, EC 2.6.1.74)
- Cephalosporin C + H2O + Oxygen <=> (7R)-7-(5-Carboxy-5-oxopentanoyl)aminocephalosporinate + Ammonia + Hydrogen peroxide (R07400, EC 1.4.3.3)
- (7R)-7-(5-Carboxy-5-oxopentanoyl)aminocephalosporinate + Hydrogen peroxide <=> (7R)-7-(4-Carboxybutanamido)cephalosporanate + CO2 + H2O (R07401)

## Pathways
- Penicillin and cephalosporin biosynthesis (map00311)
- Biosynthesis of secondary metabolites (map01110)

## Cross-references
- PubChem: 7284
- ChEBI: 15838
- NIKKAJI: J431.585E
